# SdaR regulon

Organism: Vibrio harveyi ATCC BAA-1116
Source: RegPrecise 3
Regulator type: Transcription factor
Regulation mode: activator
Size: 1 genes in 1 operons
Method: comparative genomics reconstruction; positions are relative to the first gene's start codon

Regulated operons:
Operon garK
  Site: AATTGTGCAAGTGCACAAAA at -144 (score 6.5)
  garK (VIBHAR_06863): Glycerate kinase (EC 2.7.1.31)

Biological process: Glycerate utilization
Effector: D-glycerate
Regulator family: SdaR
Regulator locus tag: VIBHAR_06864
Regulog: SdaR - Vibrionales
